Metabolic pathways of neutrophils and macrophages
Diversity and environmental adaptation of phagocytic cell metabolism. Luke C. Davies, et al. J Leukoc Biol. 2019 Jan;105(1):37-48. PMC6334519, F1

Metabolic pathways of neutrophils and macrophages. Macrophages and neutrophils utilize their differing metabolic capacities to maintain their effector function. In short lived, rapidly responding neutrophils, glucose is rapidly processed to form ATP via glycolysis and NADPH via the pentose phosphate pathway. These activities enable neutrophils to engage in chemotaxis, phagocytose and maintain respiratory burst via NADPH. Neutrophil NOX can be associated with the plasma membrane, rather than the mitochondria. This glucose‐maintained NADPH source is important for many ROS related functions such as NET formation; however fatty acid and glutamine fueled mitochondrial function has also been demonstrated to play a significant role in NET formation and the maintenance of ROS when glucose availability or NOX function is limited. Neutrophils also build and utilize glycogen, possibly to further aid function in glucose‐depleted environments. Macrophages are also able to process glucose via glycolysis and the pentose phosphate pathway to maintain ATP and NADPH respectively. ATP‐stimulation of macrophages helps maintain mitochondrial membrane potential, cell viability and induces cytokine expression. As a longer‐lived cell, macrophages also contain significant mitochondrial capacity and utilize this to process glutamine and fatty acids. This mitochondrial capacity is enhanced during activation with IL‐4 and reduced under IFN‐γ and LPS stimulation in an NO‐dependent mechanism
